MNXR119377: reaction in the MetaNetX namespace

Reaction: 6alpha-hydroxygermacra-1(10),4,11(13)-trien-12-oate + an oxidized flavin + H2O = germacra-1(10),4,11(13)-trien-12-oate + a reduced flavin + O2
Not balanced or not checked.

The same reaction in each source database:
- MetaCyc RXN-15458: germacra-1(10),4,11(13)-trien-12-oate + a reduced [NADPH-hemoprotein reductase] + dioxygen => 6alpha-hydroxy-germacra-1(10),4,11(13)-trien-12-oate + an oxidized [NADPH-hemoprotein reductase] + H2O
